cycloartenol biosynthesis

Organisms with evidence: Adiantum capillus-veneris, Avena strigosa, Chlamydomonas reinhardtii, Corallococcus coralloides, Cystobacter fuscus, Fluviicola taffensis, Glycine max, Kandelia candel, Methyloceanibacter caenitepidi, Nicotiana tabacum, Oryza sativa, Panax ginseng, Rhizophora stylosa, Stigmatella aurantiaca, Zea mays, Arabidopsis thaliana
Source: PlantCyc 17.0

Reaction steps:
1. (3S)-2,3-epoxy-2,3-dihydrosqualene => cycloartenol (EC 5.4.99.8; CYCLOARTENOL-SYNTHASE-RXN)
   enzyme: cycloartenol synthase [Kandelia candel], encoded by KcCAS; evidence: PMID 17617700. Note: A cDNA clone was isolated from roots of K. candel and the cDNA encoded an oxidosqualene cyclase. The deduced amino acid sequence showed 82% homology to cycloartenol synthase from Lotus japonicus (OSC5) and Ricinus cummunis (RcCAS), suggesting that these are cycloartenol synthases of K. candel. The cDNA was recombinantly expressed in yeast deficient in lanosterol synthase. The cDNA was shown to be a cycloartenol synthase that catalyzes the formation of cycloartenol
   enzyme: cycloartenol synthase [Avena strigosa], encoded by cs1; evidence: PMID 11606766. Note: A cDNA clone was isolated from 3 day old seedlings of wild type diploid oat Avena strigosa accesion S75. The cDNA was recombinantly expressed in yeast. The cDNA was shown to express an enzyme that catalyzed the formation of cycloartenol.The gene is called AsCS1.
   enzyme: cycloartenol synthase [Panax ginseng], encoded by OSCPNX1; evidence: PMID 9746369. Note: A cDNA was isolated from suspended cells of hairy roots of Panax ginseng. The cDNA was recombinantly expressed in yeast cells and the molecular weight of the protein was determined at 86.1 kDa. The protein was shown to catalyze the conversion of (3S)-2,3-epoxy-2,3-dihydrosqualene to cycloartenol.
   enzyme: cycloartenol synthase [Rhizophora stylosa], encoded by RcCAS; evidence: PMID 17617700. Note: A cDNA clone was isolated from leaves of R. stylos and the cDNA encoded an oxidosqualene cyclase. The deduced amino acid sequence showed 82% homology to cycloartenol synthase from Lotus japonicus (OSC5) and Ricinus cummunis (RcCAS), suggesting that it is a cycloartenol synthase of R. stylos. The cDNA was recombinantly expressed in yeast deficient in lanosterol synthase. The cDNA was shown to be a cycloartenol synthase that catalyzes the formation of cycloartenol
   enzyme: cycloartenol synthase [Adiantum capillus-veneris], encoded by ACX; evidence: PMID 18154734. Note: A cDNA clone was isolated from the aerial parts of Adiantum capillus-veneris. The cDNA was recombinantly expressed in yeast mutant as shown to be a cycloartenol synthase called ACX. This enzyme was phylogenetically in the cluster of higher plants CASs.
   enzyme: cycloartenol synthase [Oryza sativa], encoded by LOC_Os02g04710. Note: This enzyme has cycloartenol synthase activity when expressed in yeast. It does not appear to generate any side products but, the cycloartenol that it produces in the experiment is further metabolized by the yeast [PMID 21526825].
   enzyme: cycloartenol synthase [Arabidopsis thaliana], encoded by CAS1 (AT2G07050)

Genes (7): KcCAS, cs1, OSCPNX1, RcCAS, ACX, LOC_Os02g04710, CAS1

Identifier: PWY-8028
Pathway class: Sterol Biosynthesis; Triterpenoid Biosynthesis
Part of: superpathway of ergosterol biosynthesis II
Linked pathways: cycloartenol -> phytosterol biosynthesis (plants) -> cholesterol biosynthesis (plants, early side-chain reductase) -> ergosterol biosynthesis II; (3S)-2,3-epoxy-2,3-dihydrosqualene -> epoxysqualene biosynthesis
Expected taxonomic range: Phaeophyceae; Euglenida; Bacillariophyta; Amoebozoa; Rhodophyta; Hyphomicrobiales; Bacteroidota; Myxococcales; Viridiplantae
References: PMID 18154734, 21526825, 16754609, 9383366

Summary:
Oxidosqualene cyclases (OSCs) are among the most conserved sterol bosynthetic enzymes at the sequence level, and homologues have been detected in all species capable of sterol synthesis. There are two main types of sterols-producing OSCs based on the end product of the cyclization: EC 5.4.99.7, lanosterol synthase, which is found in animals, fungi, choanozoa, trypanosomatids, dinoflagellates, and some bacteria such as Methylococcus capsulatus; and EC 5.4.99.8, cycloartenol synthase, which is found in higher plants, red and green algae, amoebozoa, diatoms, euglenids, heterolobosea and some bacteria such as Stigmatella aurantiaca (see cycloartenol biosynthesis) [PMID 12519197, 24596261]. A rare third type is EC 5.4.99.47, parkeol synthase [PMID 21526825]. The reaction catalyzed by OSCs is remarkably complex [PMID 16754609]. The key steps in the cyclization include: 1. Positioning of squalene 2,3-epoxide in a prefolded configuration within the active site. 2. Protonation of the epoxide group by a catalytic acid. 3. Ring formation, during which cation intermediates are stabilized by cation–π interactions with aromatic residues of the active site, followed by migration of the cation out to C20. 4. Skeletal rearrangement via hydride- and methyl-shifts (largely spontaneous) as the proton migrates back to a region of high π-electron density around the B/C rings. 5. Deprotonation by basic residues to quench the final protosteryl cation; the position of the deprotonation determines the OSC product (lanosterol versus cycloartenol). It has been proposed that the ancestral sterol biosynthesis pathway produced cycloartenol as a final product, and that the evolution of the pathway beyond cycloartenol took place only as a result of the rising concentrations of oxygen in the atmosphere following the onset of photosynthesis [PMID 9383366].
